MNXR190276: 3'-phosphoadenylylsulfate:digalactosylceramide 3'-sulfotransferase

Reaction: adenosine 3',5'-bisphosphate (MNXM1103458) + Digalactosylceramide sulfate (MNXM1104624) = alpha-D-Gal-(1->4)-beta-D-Gal-(1<->1')-Cer(d18:1(4E)) (MNXM1104230) + 3'-phosphoadenylyl sulfate (MNXM1104555)
Not balanced or not checked.
Compounds:
- adenosine 3',5'-bisphosphate (MNXM1103458; chebi:58343), C10H11N5O10P2, charge -4, SMILES NC1=NC=NC2=C1N=CN2[C@@H]1O[C@H](COP(=O)([O-])[O-])[C@@H](OP(=O)([O-])[O-])[C@H]1O
- Digalactosylceramide sulfate (MNXM1104624; keggC:C06127), C31H56NO16S*, charge 0, SMILES [*]C(=O)N[C@@H](CO[C@@H]1O[C@H](CO)[C@H](O[C@H]2O[C@H](CO)[C@H](O)[C@H](OS(=O)(=O)O)[C@H]2O)[C@H](O)[C@H]1O)[C@H](O)/C=C/CCCCCCCCCCCCC
- alpha-D-Gal-(1->4)-beta-D-Gal-(1<->1')-Cer(d18:1(4E)) (MNXM1104230; chebi:143595), C31H56NO13*, charge 0, SMILES [*]C(=O)N[C@@H](CO[C@@H]1O[C@H](CO)[C@H](O[C@H]2O[C@H](CO)[C@H](O)[C@H](O)[C@H]2O)[C@H](O)[C@H]1O)[C@H](O)/C=C/CCCCCCCCCCCCC
- 3'-phosphoadenylyl sulfate (MNXM1104555; chebi:58339), C10H11N5O13P2S, charge -4, SMILES NC1=NC=NC2=C1N=CN2[C@@H]1O[C@H](COP(=O)([O-])OS(=O)(=O)[O-])[C@@H](OP(=O)([O-])[O-])[C@H]1O
EC numbers: 2.8.2.11 (galactosylceramide sulfotransferase)

The same reaction in each source database:
- KEGG R05105 (3'-phosphoadenylylsulfate:digalactosylceramide 3'-sulfotransferase): 3'-Phosphoadenylyl sulfate + Digalactosylceramide <=> Adenosine 3',5'-bisphosphate + Digalactosylceramide sulfate
- MetaCyc RXN-18303: 3'-phosphoadenylyl-sulfate + a digalactosylceramide => a digalactosylceramide sulfate + adenosine 3',5'-bisphosphate + H+
- ModelSEED rxn06854 (3'-Phosphoadenylylsulfate:digalactosylceramide 3'-sulfotransferase; R05105): 3-phosphoadenylylsulfate + Digalactosylceramide = Adenosine 3-5-bisphosphate + H+ + Digalactosylceramidesulfate
